Organism: Homo sapiens
Source: GO_Intercell, locational category of intercellular communication

Members (15421):
SRSF4, SRSF5, SRSF6, SRSF7, SRSF8, SRSF9, SRSP, SRXN1, SRY, SS18, SS18L1, SSB, SSBP1, SSBP2, SSBP3, SSBP4, SSC5D, SSH1, SSH2, SSH3, SSNA1, SSPN, SSR1, SSR2, SSR3, SSR4, SSRP1, SST, SSTR2, SSU72, SSU72L1, SSU72L2, SSU72L3, SSU72L4, SSU72L5, SSU72L6, SSUH2, SSX1, SSX2, SSX2IP, SSX3, SSX4, SSX5, SSX6P, SSX7, SSX8P, SSX9P, ST13, ST13P4, ST13P5
ST18, ST3GAL1, ST3GAL2, ST3GAL3, ST3GAL4, ST3GAL5, ST3GAL6, ST6GAL1, ST6GAL2, ST6GALNAC1, ST6GALNAC2, ST6GALNAC3, ST6GALNAC4, ST6GALNAC5, ST6GALNAC6, ST8SIA1, ST8SIA2, ST8SIA3, ST8SIA4, ST8SIA5, ST8SIA6, STAB1, STAB2, STAC, STAC2, STAC3, STAG1, STAG2, STAG3, STAG3L1, STAG3L2, STAG3L3, STAM, STAM2, STAMBP, STAMBPL1, STAP1, STAP2, STAR, STARD10, STARD13, STARD3, STARD3NL, STARD4, STARD5, STARD7, STARD8, STARD9, STAT1, STAT2
STAT3, STAT4, STAT5A, STAT5B, STAT6, STAU1, STAU2, STBD1, STC1, STC2, STEAP1, STEAP1B, STEAP2, STEAP3, STEAP4, STEEP1, STH, STIL, STIM1, STIM2, STIMATE, STING1, STIP1, STK10, STK11, STK11IP, STK16, STK17A, STK17B, STK24, STK25, STK26, STK3, STK31, STK32A, STK32B, STK32C, STK33, STK35, STK36, STK38, STK38L, STK39, STK4, STK40, STMN1, STMN2, STMN3, STMN4, STMP1
STN1, STOM, STOML1, STOML2, STON1, STON2, STOX1, STOX2, STPG1, STPG3, STPG4, STRA8, STRADA, STRADB, STRAP, STRBP, STRIP1, STRIP2, STRIT1, STRN, STRN3, STRN4, STS, STT3A, STT3B, STUB1, STX10, STX11, STX12, STX16, STX17, STX18, STX19, STX1A, STX1B, STX2, STX3, STX4, STX5, STX6, STX7, STX8, STXBP1, STXBP2, STXBP3, STXBP4, STXBP5, STXBP5L, STXBP6, STYX
STYXL1, STYXL2, SUB1, SUCLA2, SUCLG1, SUCLG2, SUCO, SUDS3, SUFU, SUGCT, SUGP1, SUGP2, SUGT1, SULF1, SULF2, SULT1A1, SULT1A2, SULT1A3, SULT1A4, SULT1B1, SULT1C2, SULT1C3, SULT1C4, SULT1E1, SULT2A1, SULT2B1, SULT4A1, SULT6B1, SUMF1, SUMF2, SUMO1, SUMO1P1, SUMO2, SUMO3, SUMO4, SUN1, SUN2, SUN3, SUN5, SUOX, SUPT16H, SUPT20H, SUPT3H, SUPT4H1, SUPT5H, SUPT6H, SUPT7L, SUPV3L1, SURF1, SURF2
SURF4, SURF6, SUV39H1, SUV39H2, SUZ12, SV2A, SV2B, SV2C, SVBP, SVEP1, SVIL, SVIP, SVOP, SWAP70, SWI5, SWSAP1, SWT1, SYAP1, SYBU, SYCE1, SYCE1L, SYCE2, SYCE3, SYCN, SYCP1, SYCP2, SYCP2L, SYCP3, SYDE1, SYDE2, SYF2, SYK, SYMPK, SYN1, SYN2, SYN3, SYNC, SYNCRIP, SYNDIG1, SYNDIG1L, SYNE1, SYNE2, SYNE3, SYNE4, SYNGAP1, SYNGR1, SYNGR2, SYNGR3, SYNGR4, SYNJ1
SYNJ2, SYNJ2BP, SYNM, SYNPO, SYNPO2, SYNPO2L, SYNPR, SYNRG, SYP, SYPL1, SYPL2, SYS1, SYT1, SYT10, SYT11, SYT12, SYT13, SYT14P1, SYT15, SYT15B, SYT17, SYT2, SYT3, SYT4, SYT5, SYT6, SYT7, SYT8, SYT9, SYTL1, SYTL2, SYTL3, SYTL4, SYTL5, SYVN1, SZT2, TAAR1, TAB1, TAB2, TAB3, TAC1, TACC1, TACC2, TACC3, TACO1, TACSTD2, TADA1, TADA2A, TADA2B, TADA3
TAF1, TAF10, TAF11, TAF11L10, TAF11L11, TAF11L12, TAF11L13, TAF11L14, TAF11L2, TAF11L3, TAF11L4, TAF11L5, TAF11L6, TAF11L7, TAF11L8, TAF11L9, TAF12, TAF13, TAF15, TAF1A, TAF1B, TAF1C, TAF1D, TAF1L, TAF2, TAF3, TAF4, TAF4B, TAF5, TAF5L, TAF6, TAF6L, TAF7, TAF7L, TAF8, TAF9, TAF9B, TAFA1, TAFA2, TAFA4, TAFA5, TAFAZZIN, TAGAP, TAGLN, TAGLN2, TAGLN3, TAL1, TAL2, TALDO1, TAMALIN
TAMM41, TANGO2, TANK, TAOK1, TAOK2, TAOK3, TAP1, TAP2, TAPBP, TAPBPL, TAPT1, TARBP1, TARBP2, TARDBP, TARM1, TARS1, TARS2, TARS3, TAS1R3, TAS2R16, TASL, TASOR, TASOR2, TASP1, TAT, TATDN1, TATDN2, TATDN3, TAX1BP1, TAX1BP3, TBATA, TBC1D1, TBC1D10A, TBC1D10B, TBC1D10C, TBC1D12, TBC1D13, TBC1D14, TBC1D15, TBC1D16, TBC1D17, TBC1D2, TBC1D20, TBC1D21, TBC1D22A, TBC1D22B, TBC1D23, TBC1D24, TBC1D25, TBC1D2B
TBC1D3, TBC1D30, TBC1D31, TBC1D32, TBC1D3B, TBC1D3C, TBC1D3D, TBC1D3E, TBC1D3F, TBC1D3G, TBC1D3H, TBC1D3I, TBC1D3K, TBC1D3L, TBC1D4, TBC1D5, TBC1D7, TBC1D8B, TBCA, TBCB, TBCC, TBCCD1, TBCD, TBCE, TBCEL, TBCK, TBK1, TBKBP1, TBL1X, TBL1XR1, TBL1Y, TBL2, TBL3, TBP, TBPL1, TBPL2, TBR1, TBRG1, TBRG4, TBX1, TBX10, TBX15, TBX18, TBX19, TBX2, TBX20, TBX21, TBX22, TBX3, TBX4
TBX5, TBX6, TBXA2R, TBXAS1, TBXT, TC2N, TCAIM, TCAP, TCEA1, TCEA2, TCEA3, TCEAL1, TCEAL2, TCEAL3, TCEAL4, TCEAL5, TCEAL6, TCEAL7, TCEAL8, TCEAL9, TCEANC, TCEANC2, TCERG1, TCERG1L, TCF12, TCF15, TCF19, TCF20, TCF21, TCF23, TCF24, TCF25, TCF3, TCF4, TCF7, TCF7L1, TCF7L2, TCFL5, TCHH, TCHP, TCIM, TCIRG1, TCL1A, TCL1B, TCN1, TCN2, TCOF1, TCP1, TCP10L, TCP11
TCP11L1, TCP11L2, TCP11X1, TCP11X2, TCTE1, TCTN1, TCTN2, TCTN3, TDG, TDH, TDO2, TDP1, TDP2, TDRD1, TDRD10, TDRD3, TDRD5, TDRD6, TDRD7, TDRD9, TDRG1, TDRKH, TDRP, TEAD1, TEAD2, TEAD3, TEAD4, TEC, TECPR1, TECPR2, TECR, TECRL, TEDC1, TEDC2, TEF, TEFM, TEK, TEKT1, TEKT2, TEKT3, TEKT4, TEKT5, TEKTIP1, TEKTL1, TELO2, TEN1, TENM1, TENM2, TENM4, TENT2
TENT4A, TENT4B, TENT5A, TENT5B, TENT5C, TEP1, TEPSIN, TERB1, TERB2, TERF1, TERF2, TERF2IP, TERT, TES, TESC, TESK1, TESK2, TESMIN, TESPA1, TET1, TET2, TET3, TEX10, TEX101, TEX11, TEX12, TEX14, TEX15, TEX19, TEX2, TEX22, TEX26, TEX261, TEX264, TEX35, TEX44, TEX55, TEX9, TF, TFAM, TFAP2A, TFAP2B, TFAP2C, TFAP2D, TFAP2E, TFAP4, TFB1M, TFB2M, TFCP2, TFCP2L1
TFDP1, TFDP2, TFDP3, TFE3, TFEB, TFEC, TFF3, TFG, TFIP11, TFPI, TFPT, TFR2, TFRC, TGFA, TGFB1, TGFB1I1, TGFB2, TGFB3, TGFBI, TGFBR1, TGFBR2, TGFBR3, TGFBRAP1, TGIF1, TGIF2, TGIF2LX, TGIF2LY, TGM1, TGM2, TGM3, TGM4, TGM5, TGM6, TGOLN2, TGS1, TH, THADA, THAP1, THAP11, THAP12, THAP2, THAP4, THAP5, THAP6, THAP7, THBD, THBS1, THBS2, THBS3, THBS4
THEM4, THEM5, THEMIS, THEMIS2, THG1L, THNSL1, THOC1, THOC2, THOC3, THOC5, THOC6, THOC7, THOP1, THPO, THRA, THRAP3, THRB, THRSP, THSD1, THTPA, THUMPD1, THUMPD2, THUMPD3, THY1, THYN1, TIA1, TIAL1, TIAM1, TIAM2, TICAM1, TICAM2, TICRR, TIFA, TIFAB, TIGAR, TIGD1, TIGD2, TIGD3, TIGD4, TIGD5, TIGD6, TIGD7, TIMELESS, TIMM10, TIMM10B, TIMM13, TIMM17A, TIMM17B, TIMM21, TIMM22
TIMM23, TIMM23B, TIMM29, TIMM44, TIMM50, TIMM8A, TIMM8B, TIMM9, TIMMDC1, TIMP1, TIMP2, TIMP3, TIMP4, TINAG, TINAGL1, TINCR, TINF2, TIPARP, TIPIN, TIPRL, TIRAP, TJAP1, TJP1, TJP2, TJP3, TK1, TK2, TKFC, TKT, TKTL1, TKTL2, TLCD3A, TLCD3B, TLCD4, TLDC2, TLE1, TLE2, TLE3, TLE4, TLE5, TLE6, TLE7, TLK1, TLK2, TLN1, TLN2, TLNRD1, TLR1, TLR2, TLR3
TLR4, TLR6, TLR7, TLR8, TLR9, TLX1, TLX2, TLX3, TM4SF19, TM4SF20, TM4SF5, TM6SF1, TM6SF2, TM7SF2, TM9SF1, TM9SF2, TM9SF4, TMA16, TMBIM1, TMBIM4, TMBIM6, TMC2, TMC6, TMC8, TMCC1, TMCC2, TMCC3, TMCO1, TMCO2, TMCO5A, TMCO6, TMED1, TMED10, TMED2, TMED3, TMED4, TMED5, TMED6, TMED7, TMED9, TMEM100, TMEM101, TMEM102, TMEM106A, TMEM106B, TMEM106C, TMEM108, TMEM109, TMEM11, TMEM115
TMEM117, TMEM119, TMEM120A, TMEM120B, TMEM123, TMEM126A, TMEM126B, TMEM127, TMEM129, TMEM130, TMEM131L, TMEM132A, TMEM134, TMEM135, TMEM138, TMEM141, TMEM143, TMEM147, TMEM14A, TMEM14B, TMEM14C, TMEM14DP, TMEM14EP, TMEM150B, TMEM150C, TMEM151A, TMEM160, TMEM161A, TMEM163, TMEM165, TMEM167A, TMEM167B, TMEM168, TMEM170A, TMEM174, TMEM175, TMEM176B, TMEM177, TMEM178A, TMEM179B, TMEM18, TMEM184A, TMEM186, TMEM187, TMEM190, TMEM192, TMEM196, TMEM198, TMEM201, TMEM203
TMEM207, TMEM208, TMEM209, TMEM210, TMEM213, TMEM214, TMEM216, TMEM223, TMEM225, TMEM230, TMEM232, TMEM235, TMEM237, TMEM238L, TMEM240, TMEM241, TMEM242, TMEM247, TMEM25, TMEM250, TMEM256, TMEM258, TMEM259, TMEM260, TMEM266, TMEM30A, TMEM30B, TMEM33, TMEM35A, TMEM38A, TMEM38B, TMEM39A, TMEM39B, TMEM41B, TMEM43, TMEM45B, TMEM50A, TMEM50B, TMEM53, TMEM59, TMEM59L, TMEM63A, TMEM63B, TMEM63C, TMEM64, TMEM65, TMEM67, TMEM68, TMEM69, TMEM70
TMEM71, TMEM74, TMEM79, TMEM86A, TMEM86B, TMEM87A, TMEM87B, TMEM88, TMEM89, TMEM8B, TMEM9, TMEM92, TMEM94, TMEM95, TMEM97, TMEM98, TMEM9B, TMF1, TMIGD1, TMLHE, TMOD1, TMOD2, TMOD3, TMOD4, TMPO, TMPRSS12, TMPRSS13, TMPRSS2, TMPRSS3, TMPRSS4, TMSB10, TMSB15A, TMSB15B, TMSB15C, TMSB4X, TMSB4Y, TMT1A, TMT1B, TMTC1, TMTC2, TMTC3, TMTC4, TMUB1, TMX1, TMX2, TMX3, TMX4, TNC, TNF, TNFAIP1
TNFAIP2, TNFAIP3, TNFAIP6, TNFAIP8, TNFAIP8L1, TNFAIP8L2, TNFAIP8L3, TNFRSF10A, TNFRSF10B, TNFRSF11A, TNFRSF19, TNFRSF1A, TNFRSF1B, TNFRSF25, TNFRSF8, TNFSF10, TNFSF11, TNFSF12, TNFSF13, TNFSF13B, TNFSF14, TNFSF15, TNIK, TNIP1, TNIP2, TNIP3, TNK1, TNK2, TNKS, TNKS1BP1, TNKS2, TNMD, TNNC1, TNNC2, TNNI1, TNNI2, TNNI3, TNNI3K, TNNT1, TNNT2, TNNT3, TNP1, TNP2, TNPO1, TNPO2, TNPO3, TNRC18, TNRC6A, TNRC6B, TNRC6C
TNS1, TNS2, TNS3, TNS4, TNXB, TOB1, TOB2, TOE1, TOGARAM1, TOGARAM2, TOLLIP, TOM1, TOM1L1, TOM1L2, TOMM20, TOMM20L, TOMM22, TOMM34, TOMM40, TOMM40L, TOMM5, TOMM6, TOMM7, TOMM70, TOMT, TONSL, TOP1, TOP1MT, TOP2A, TOP2B, TOP3A, TOP3B, TOP6BL, TOPAZ1, TOPBP1, TOPORS, TOR1A, TOR1AIP1, TOR1AIP2, TOR1B, TOR2A, TOR3A, TOR4A, TOX, TOX2, TOX3, TOX4, TP53, TP53AIP1, TP53BP1
TP53BP2, TP53I13, TP53I3, TP53INP1, TP53INP2, TP53RK, TP53TG3E, TP53TG5, TP63, TP73, TPBG, TPCN1, TPCN2, TPD52, TPD52L1, TPD52L2, TPD52L3, TPGS1, TPGS2, TPH1, TPH2, TPI1, TPK1, TPM1, TPM2, TPM3, TPM4, TPMT, TPP1, TPP2, TPPP, TPPP2, TPPP3, TPR, TPRG1, TPRG1L, TPRKB, TPRN, TPRX1, TPRX2, TPRXL, TPST1, TPST2, TPT1, TPT1P8, TPTE, TPTE2, TPX2, TRA2A, TRA2B
TRABD, TRABD2B, TRADD, TRAF1, TRAF2, TRAF3, TRAF3IP1, TRAF3IP2, TRAF3IP3, TRAF4, TRAF5, TRAF6, TRAF7, TRAFD1, TRAIP, TRAK1, TRAK2, TRAM1, TRAM1L1, TRAM2, TRAP1, TRAPPC1, TRAPPC10, TRAPPC11, TRAPPC12, TRAPPC13, TRAPPC14, TRAPPC2, TRAPPC2B, TRAPPC2L, TRAPPC3, TRAPPC3L, TRAPPC4, TRAPPC5, TRAPPC6A, TRAPPC6B, TRAPPC8, TRAPPC9, TRARG1, TRAT1, TRDMT1, TRDN, TREM1, TREM2, TREML1, TREML4, TRERF1, TREX1, TREX2, TRH
TRIAP1, TRIB1, TRIB2, TRIB3, TRIM10, TRIM11, TRIM13, TRIM14, TRIM15, TRIM16, TRIM16L, TRIM17, TRIM2, TRIM21, TRIM22, TRIM23, TRIM24, TRIM25, TRIM26, TRIM27, TRIM28, TRIM29, TRIM3, TRIM31, TRIM32, TRIM33, TRIM34, TRIM35, TRIM36, TRIM37, TRIM38, TRIM39, TRIM4, TRIM40, TRIM41, TRIM43, TRIM43B, TRIM44, TRIM45, TRIM46, TRIM47, TRIM48, TRIM49, TRIM49B, TRIM49C, TRIM49D2, TRIM5, TRIM50, TRIM51, TRIM51G
TRIM52, TRIM54, TRIM55, TRIM56, TRIM58, TRIM59, TRIM6, TRIM60, TRIM61, TRIM62, TRIM63, TRIM64, TRIM64B, TRIM64C, TRIM65, TRIM66, TRIM67, TRIM68, TRIM69, TRIM7, TRIM71, TRIM72, TRIM73, TRIM74, TRIM75, TRIM77, TRIM8, TRIM9, TRIML1, TRIML2, TRIO, TRIOBP, TRIP10, TRIP11, TRIP12, TRIP13, TRIP4, TRIP6, TRIQK, TRIT1, TRMT1, TRMT10A, TRMT10B, TRMT10C, TRMT11, TRMT112, TRMT12, TRMT1L, TRMT2A, TRMT2B
TRMT44, TRMT5, TRMT6, TRMT61A, TRMT61B, TRMT9B, TRMU, TRNAU1AP, TRNP1, TRNT1, TRO, TROAP, TRPA1, TRPC4, TRPC4AP, TRPC6, TRPC7, TRPM1, TRPM2, TRPM4, TRPM6, TRPM7, TRPM8, TRPS1, TRPV1, TRPV2, TRPV3, TRPV4, TRRAP, TRUB1, TRUB2, TSACC, TSBP1, TSC1, TSC2, TSC22D1, TSC22D3, TSC22D4, TSEN15, TSEN2, TSEN34, TSEN54, TSFM, TSG101, TSGA10, TSGA10IP, TSHB, TSHZ1, TSHZ2, TSHZ3
TSKS, TSN, TSNARE1, TSNAX, TSNAXIP1, TSPAN1, TSPAN14, TSPAN15, TSPAN2, TSPAN33, TSPAN5, TSPAN6, TSPAN9, TSPO, TSPO2, TSPOAP1, TSPY1, TSPY10, TSPY2, TSPY26P, TSPY3, TSPY4, TSPY8, TSPY9, TSPYL1, TSPYL2, TSPYL4, TSPYL5, TSPYL6, TSR1, TSR2, TSR3, TSSC4, TSSK1B, TSSK2, TSSK4, TSSK6, TST, TSTD1, TTBK1, TTBK2, TTC1, TTC12, TTC17, TTC19, TTC21B, TTC23L, TTC28, TTC29, TTC3
TTC39A, TTC4, TTC41P, TTC5, TTC7A, TTC7B, TTC8, TTF1, TTF2, TTI1, TTI2, TTK, TTL, TTLL1, TTLL10, TTLL11, TTLL12, TTLL13, TTLL2, TTLL3, TTLL4, TTLL5, TTLL6, TTLL7, TTLL8, TTLL9, TTMP, TTN, TTPA, TTPAL, TTR, TTYH1, TUB, TUBA1A, TUBA1B, TUBA1C, TUBA3C, TUBA3D, TUBA3E, TUBA4A, TUBA4B, TUBA8, TUBAL3, TUBB, TUBB1, TUBB2A, TUBB2B, TUBB3, TUBB4A, TUBB4B
TUBB6, TUBB8, TUBB8B, TUBD1, TUBE1, TUBG1, TUBG2, TUBGCP2, TUBGCP3, TUBGCP4, TUBGCP5, TUBGCP6, TUFM, TUFT1, TUG1, TULP1, TULP2, TULP3, TULP4, TUNAR, TUSC2, TUSC3, TUT1, TUT4, TUT7, TVP23A, TVP23B, TVP23C, TWF1, TWF2, TWIST1, TWIST2, TWNK, TWSG1, TXK, TXLNA, TXLNB, TXLNG, TXN, TXN2, TXNDC11, TXNDC12, TXNDC16, TXNDC17, TXNDC2, TXNDC5, TXNDC8, TXNDC9, TXNIP, TXNL1
TXNL4A, TXNL4B, TXNRD1, TXNRD2, TXNRD3, TYK2, TYMP, TYMS, TYR, TYRO3, TYROBP, TYRP1, TYSND1, TYW3, TYW5, U2AF1, U2AF1L4, U2AF2, U2SURP, UACA, UAP1, UBA1, UBA2, UBA3, UBA5, UBA52, UBA6, UBA7, UBAC1, UBAC2, UBAP1, UBAP1L, UBAP2, UBAP2L, UBASH3A, UBASH3B, UBB, UBC, UBD, UBE2A, UBE2B, UBE2C, UBE2D1, UBE2D2, UBE2D3, UBE2D4, UBE2E1, UBE2E2, UBE2E3, UBE2F
UBE2G1, UBE2G2, UBE2H, UBE2I, UBE2J1, UBE2J2, UBE2K, UBE2L3, UBE2L5, UBE2L6, UBE2M, UBE2N, UBE2NL, UBE2O, UBE2Q1, UBE2Q2, UBE2QL1, UBE2R2, UBE2S, UBE2T, UBE2U, UBE2V1, UBE2V2, UBE2W, UBE2Z, UBE3A, UBE3B, UBE3D, UBE4A, UBE4B, UBIAD1, UBL4A, UBL4B, UBL5, UBL7, UBLCP1, UBN1, UBN2, UBOX5, UBP1, UBQLN1, UBQLN2, UBQLN3, UBQLN4, UBQLNL, UBR1, UBR2, UBR3, UBR4, UBR5
UBTD2, UBTF, UBTFL1, UBTFL6, UBXN1, UBXN10, UBXN11, UBXN2A, UBXN2B, UBXN4, UBXN6, UBXN7, UBXN8, UCHL1, UCHL3, UCHL5, UCK1, UCK2, UCKL1, UCMA, UCN, UCP1, UCP2, UCP3, UEVLD, UFD1, UFL1, UFM1, UFSP1, UFSP2, UGCG, UGDH, UGGT1, UGGT2, UGP2, UGT1A1, UGT1A10, UGT1A3, UGT1A4, UGT1A5, UGT1A6, UGT1A7, UGT1A8, UGT1A9, UGT2A1, UGT2A2, UGT2B10, UGT2B11, UGT2B15, UGT2B17
UGT2B28, UGT2B4, UGT2B7, UGT8, UHMK1, UHRF1, UHRF2, UIMC1, ULBP1, ULBP2, ULK1, ULK2, ULK3, ULK4, UMOD, UMODL1, UMPS, UNC119, UNC119B, UNC13A, UNC13B, UNC13C, UNC13D, UNC45A, UNC45B, UNC50, UNC5B, UNC5CL, UNC93B1, UNCX, UNG, UNK, UNKL, UPB1, UPF1, UPF2, UPF3A, UPF3B, UPK1A, UPK3A, UPP1, UPP2, UPRT, UQCC1, UQCC2, UQCC3, UQCC4, UQCC5, UQCC6, UQCR10
UQCR11, UQCRB, UQCRC1, UQCRC2, UQCRFS1, UQCRFS1P1, UQCRH, UQCRHL, UQCRQ, URAD, URB1, URB2, URGCP, URI1, URM1, UROC1, UROD, USB1, USE1, USF1, USF2, USF3, USH1C, USH1G, USH2A, USO1, USP1, USP10, USP11, USP12, USP13, USP14, USP15, USP16, USP17L1, USP17L10, USP17L11, USP17L12, USP17L13, USP17L15, USP17L17, USP17L18, USP17L19, USP17L2, USP17L20, USP17L21, USP17L22, USP17L23, USP17L24, USP17L3
USP17L4, USP17L5, USP17L6P, USP17L7, USP17L8, USP18, USP19, USP2, USP20, USP21, USP22, USP24, USP25, USP26, USP27X, USP28, USP29, USP3, USP30, USP31, USP32, USP33, USP34, USP35, USP36, USP37, USP38, USP39, USP4, USP40, USP42, USP43, USP44, USP45, USP46, USP47, USP48, USP49, USP5, USP50, USP51, USP6, USP6NL, USP7, USP8, USP9X, USP9Y, USPL1, UST, UTF1
UTP11, UTP14A, UTP14C, UTP15, UTP18, UTP20, UTP23, UTP25, UTP3, UTP4, UTP6, UTRN, UTY, UVRAG, UVSSA, UXS1, UXT, VAC14, VAMP1, VAMP2, VAMP3, VAMP4, VAMP5, VAMP7, VAMP8, VANGL2, VAPA, VAPB, VARS1, VARS2, VASH1, VASH2, VASN, VASP, VAT1, VAV1, VAV2, VAV3, VAX1, VAX2, VBP1, VCAM1, VCAN, VCL, VCP, VCPIP1, VCPKMT, VCX, VCX3A, VCX3B
VDAC1, VDAC2, VDAC3, VDR, VEGFA, VEGFB, VEGFC, VEGFD, VENTX, VEPH1, VEZF1, VEZT, VGF, VGLL1, VGLL2, VGLL3, VGLL4, VHL, VIL1, VILL, VIM, VIP, VIPAS39, VIRMA, VKORC1, VKORC1L1, VLDLR, VMA12, VMA21, VMA22, VMAC, VMP1, VNN1, VOPP1, VPREB1, VPREB3, VPS11, VPS13A, VPS13B, VPS13C, VPS13D, VPS16, VPS18, VPS25, VPS26A, VPS26B, VPS26C, VPS28, VPS29, VPS33A
VPS33B, VPS35, VPS35L, VPS36, VPS37A, VPS37B, VPS37C, VPS37D, VPS39, VPS41, VPS45, VPS4A, VPS4B, VPS50, VPS51, VPS52, VPS53, VPS54, VPS72, VPS8, VPS9D1, VRK1, VRK2, VRK3, VRTN, VSIG10L, VSNL1, VSTM2A, VSTM2L, VSX1, VSX2, VTA1, VTI1A, VTI1B, VTN, VWA1, VWA3B, VWA5A, VWA8, VWCE, VWF, VXN, WAC, WAPL, WARS1, WARS2, WAS, WASF1, WASF2, WASF3
WASH2P, WASH3P, WASH4P, WASH6P, WASHC1, WASHC2A, WASHC2C, WASHC3, WASHC4, WASHC5, WASL, WBP11, WBP2, WBP2NL, WBP4, WDFY1, WDFY2, WDFY3, WDFY4, WDHD1, WDPCP, WDR1, WDR11, WDR12, WDR13, WDR18, WDR19, WDR20, WDR24, WDR26, WDR27, WDR3, WDR33, WDR35, WDR36, WDR37, WDR4, WDR41, WDR43, WDR44, WDR45, WDR45B, WDR46, WDR47, WDR48, WDR5, WDR54, WDR55, WDR59, WDR6
WDR62, WDR7, WDR70, WDR72, WDR73, WDR74, WDR75, WDR76, WDR77, WDR81, WDR82, WDR83, WDR83OS, WDR90, WDR91, WDTC1, WEE1, WEE2, WFS1, WHAMM, WHR1, WHRN, WIPF1, WIPF2, WIPF3, WIPI1, WIPI2, WIZ, WLS, WNK1, WNK2, WNK3, WNK4, WNT1, WNT11, WNT16, WNT2, WNT3, WNT3A, WNT4, WNT5A, WNT5B, WNT6, WNT7A, WNT7B, WRAP53, WRAP73, WRN, WRNIP1, WSB1
WSB2, WSCD1, WSCD2, WT1, WTAP, WTIP, WWC1, WWC2, WWC3, WWOX, WWP1, WWP2, WWTR1, XAB2, XAF1, XBP1, XCR1, XDH, XIAP, XIRP1, XIRP2, XK, XKR8, XNDC1N, XPA, XPC, XPNPEP1, XPNPEP3, XPO1, XPO4, XPO5, XPO6, XPO7, XPOT, XRCC1, XRCC2, XRCC3, XRCC4, XRCC5, XRCC6, XRN1, XRN2, XRRA1, XXYLT1, XYLB, XYLT1, XYLT2, YAE1, YAF2, YAP1
YARS1, YARS2, YBEY, YBX1, YBX2, YBX3, YEATS2, YEATS4, YES1, YIF1A, YIF1B, YIPF1, YIPF2, YIPF3, YIPF4, YIPF5, YIPF6, YIPF7, YJEFN3, YJU2, YJU2B, YKT6, YLPM1, YME1L1, YOD1, YPEL1, YPEL2, YPEL3, YPEL4, YPEL5, YRDC, YTHDC1, YTHDC2, YTHDF1, YTHDF2, YTHDF3, YWHAB, YWHAE, YWHAG, YWHAH, YWHAQ, YWHAZ, YY1, YY1AP1, YY2, ZAP70, ZAR1, ZAR1L, ZBED1, ZBED2
ZBED3, ZBED4, ZBED6, ZBP1, ZBTB1, ZBTB10, ZBTB11, ZBTB12, ZBTB14, ZBTB16, ZBTB17, ZBTB18, ZBTB2, ZBTB20, ZBTB21, ZBTB22, ZBTB24, ZBTB25, ZBTB26, ZBTB3, ZBTB32, ZBTB33, ZBTB34, ZBTB37, ZBTB38, ZBTB39, ZBTB4, ZBTB40, ZBTB41, ZBTB42, ZBTB43, ZBTB44, ZBTB45, ZBTB46, ZBTB47, ZBTB48, ZBTB49, ZBTB5, ZBTB6, ZBTB7A, ZBTB7B, ZBTB7C, ZBTB8A, ZBTB8B, ZBTB8OS, ZBTB9, ZC3H10, ZC3H11A, ZC3H11B, ZC3H11C
ZC3H12A, ZC3H12B, ZC3H12C, ZC3H12D, ZC3H13, ZC3H14, ZC3H15, ZC3H18, ZC3H3, ZC3H4, ZC3H6, ZC3H7A, ZC3H7B, ZC3H8, ZC3HAV1, ZC3HAV1L, ZC3HC1, ZC4H2, ZCCHC12, ZCCHC13, ZCCHC17, ZCCHC18, ZCCHC2, ZCCHC3, ZCCHC4, ZCCHC7, ZCCHC8, ZCCHC9, ZCRB1, ZCWPW1, ZCWPW2, ZDHHC1, ZDHHC11, ZDHHC11B, ZDHHC12, ZDHHC13, ZDHHC14, ZDHHC15, ZDHHC16, ZDHHC17, ZDHHC18, ZDHHC19, ZDHHC2, ZDHHC20, ZDHHC21, ZDHHC22, ZDHHC23, ZDHHC24, ZDHHC3, ZDHHC4
ZDHHC5, ZDHHC6, ZDHHC7, ZDHHC8, ZDHHC9, ZEB1, ZEB2, ZFAND1, ZFAND2A, ZFAND2B, ZFAND5, ZFAND6, ZFAT, ZFC3H1, ZFHX2, ZFHX3, ZFHX4, ZFP1, ZFP14, ZFP2, ZFP28, ZFP3, ZFP30, ZFP36, ZFP36L1, ZFP36L2, ZFP37, ZFP41, ZFP42, ZFP57, ZFP62, ZFP64, ZFP69, ZFP69B, ZFP82, ZFP90, ZFP91, ZFP92, ZFPL1, ZFPM1, ZFPM2, ZFR, ZFTA, ZFTRAF1, ZFX, ZFY, ZFYVE1, ZFYVE16, ZFYVE19, ZFYVE21
ZFYVE26, ZFYVE27, ZFYVE28, ZFYVE9, ZG16, ZG16B, ZGLP1, ZGPAT, ZGRF1, ZHX1, ZHX2, ZHX3, ZIC1, ZIC2, ZIC3, ZIC4, ZIC5, ZIK1, ZIM2, ZIM3, ZKSCAN1, ZKSCAN2, ZKSCAN3, ZKSCAN4, ZKSCAN5, ZKSCAN7, ZKSCAN8, ZMAT1, ZMAT2, ZMAT3, ZMAT4, ZMAT5, ZMIZ1, ZMIZ2, ZMPSTE24, ZMYM1, ZMYM2, ZMYM3, ZMYM5, ZMYM6, ZMYND10, ZMYND11, ZMYND15, ZMYND19, ZMYND8, ZNF10, ZNF100, ZNF101, ZNF106, ZNF107
ZNF112, ZNF114, ZNF117, ZNF12, ZNF121, ZNF124, ZNF131, ZNF132, ZNF133, ZNF134, ZNF135, ZNF136, ZNF137P, ZNF138, ZNF14, ZNF140, ZNF141, ZNF142, ZNF143, ZNF146, ZNF148, ZNF154, ZNF155, ZNF157, ZNF16, ZNF160, ZNF165, ZNF169, ZNF17, ZNF174, ZNF175, ZNF177, ZNF18, ZNF180, ZNF181, ZNF182, ZNF184, ZNF185, ZNF189, ZNF19, ZNF195, ZNF197, ZNF2, ZNF20, ZNF200, ZNF202, ZNF205, ZNF207, ZNF208, ZNF211
ZNF212, ZNF213, ZNF214, ZNF215, ZNF217, ZNF219, ZNF22, ZNF221, ZNF222, ZNF223, ZNF224, ZNF225, ZNF226, ZNF227, ZNF229, ZNF23, ZNF230, ZNF232, ZNF233, ZNF234, ZNF235, ZNF236, ZNF239, ZNF24, ZNF248, ZNF25, ZNF250, ZNF251, ZNF253, ZNF254, ZNF256, ZNF257, ZNF26, ZNF260, ZNF263, ZNF264, ZNF266, ZNF267, ZNF268, ZNF273, ZNF274, ZNF275, ZNF276, ZNF277, ZNF28, ZNF280A, ZNF280B, ZNF280C, ZNF280D, ZNF281
ZNF282, ZNF283, ZNF284, ZNF285, ZNF286A, ZNF286B, ZNF287, ZNF292, ZNF296, ZNF3, ZNF30, ZNF300, ZNF302, ZNF304, ZNF311, ZNF316, ZNF317, ZNF318, ZNF319, ZNF32, ZNF320, ZNF322, ZNF324, ZNF324B, ZNF326, ZNF329, ZNF330, ZNF331, ZNF333, ZNF334, ZNF335, ZNF337, ZNF33A, ZNF33B, ZNF34, ZNF341, ZNF343, ZNF345, ZNF346, ZNF347, ZNF35, ZNF350, ZNF354A, ZNF354B, ZNF354C, ZNF355P, ZNF358, ZNF362, ZNF365, ZNF366
ZNF367, ZNF37A, ZNF382, ZNF383, ZNF384, ZNF385A, ZNF385B, ZNF385C, ZNF385D, ZNF391, ZNF394, ZNF395, ZNF396, ZNF397, ZNF398, ZNF404, ZNF407, ZNF408, ZNF41, ZNF410, ZNF414, ZNF415, ZNF416, ZNF417, ZNF418, ZNF419, ZNF420, ZNF423, ZNF425, ZNF426, ZNF429, ZNF43, ZNF430, ZNF431, ZNF432, ZNF433, ZNF436, ZNF438, ZNF439, ZNF44, ZNF440, ZNF441, ZNF442, ZNF443, ZNF444, ZNF445, ZNF446, ZNF449, ZNF45, ZNF451
ZNF454, ZNF460, ZNF461, ZNF462, ZNF467, ZNF468, ZNF469, ZNF470, ZNF471, ZNF473, ZNF479, ZNF48, ZNF480, ZNF483, ZNF484, ZNF485, ZNF486, ZNF487, ZNF488, ZNF490, ZNF491, ZNF492, ZNF493, ZNF496, ZNF497, ZNF500, ZNF501, ZNF502, ZNF503, ZNF506, ZNF507, ZNF510, ZNF511, ZNF512, ZNF512B, ZNF513, ZNF514, ZNF516, ZNF517, ZNF518A, ZNF518B, ZNF519, ZNF521, ZNF524, ZNF525, ZNF526, ZNF527, ZNF528, ZNF529, ZNF530
ZNF532, ZNF534, ZNF536, ZNF540, ZNF541, ZNF542P, ZNF543, ZNF544, ZNF546, ZNF547, ZNF548, ZNF549, ZNF550, ZNF551, ZNF552, ZNF554, ZNF555, ZNF556, ZNF557, ZNF558, ZNF559, ZNF560, ZNF561, ZNF562, ZNF563, ZNF564, ZNF565, ZNF566, ZNF567, ZNF568, ZNF569, ZNF57, ZNF570, ZNF571, ZNF572, ZNF573, ZNF574, ZNF575, ZNF576, ZNF577, ZNF578, ZNF579, ZNF580, ZNF581, ZNF582, ZNF583, ZNF584, ZNF585A, ZNF585B, ZNF586
ZNF587, ZNF587B, ZNF589, ZNF592, ZNF593, ZNF594, ZNF595, ZNF596, ZNF597, ZNF598, ZNF599, ZNF600, ZNF605, ZNF606, ZNF607, ZNF608, ZNF609, ZNF610, ZNF611, ZNF613, ZNF614, ZNF615, ZNF616, ZNF618, ZNF619, ZNF620, ZNF621, ZNF622, ZNF623, ZNF624, ZNF625, ZNF626, ZNF627, ZNF628, ZNF629, ZNF630, ZNF638, ZNF639, ZNF641, ZNF644, ZNF646, ZNF648, ZNF649, ZNF652, ZNF653, ZNF654, ZNF655, ZNF658, ZNF658B, ZNF66
ZNF660, ZNF662, ZNF664, ZNF665, ZNF667, ZNF668, ZNF669, ZNF670, ZNF671, ZNF672, ZNF674, ZNF675, ZNF676, ZNF677, ZNF678, ZNF679, ZNF680, ZNF681, ZNF682, ZNF683, ZNF684, ZNF687, ZNF688, ZNF689, ZNF69, ZNF691, ZNF692, ZNF695, ZNF696, ZNF697, ZNF699, ZNF7, ZNF70, ZNF700, ZNF701, ZNF702P, ZNF703, ZNF704, ZNF705A, ZNF705B, ZNF705D, ZNF705EP, ZNF705G, ZNF706, ZNF707, ZNF708, ZNF709, ZNF71, ZNF710, ZNF711
ZNF713, ZNF714, ZNF716, ZNF717, ZNF718, ZNF721, ZNF722, ZNF723, ZNF724, ZNF726, ZNF726P1, ZNF727, ZNF728, ZNF729, ZNF730, ZNF732, ZNF735, ZNF736, ZNF737, ZNF738, ZNF74, ZNF740, ZNF746, ZNF749, ZNF750, ZNF75A, ZNF75CP, ZNF75D, ZNF76, ZNF761, ZNF763, ZNF764, ZNF765, ZNF766, ZNF768, ZNF77, ZNF770, ZNF771, ZNF772, ZNF773, ZNF774, ZNF775, ZNF776, ZNF777, ZNF778, ZNF780A, ZNF780B, ZNF781, ZNF782, ZNF783
ZNF784, ZNF785, ZNF786, ZNF787, ZNF788P, ZNF789, ZNF79, ZNF790, ZNF791, ZNF792, ZNF793, ZNF799, ZNF8, ZNF80, ZNF800, ZNF804A, ZNF804B, ZNF805, ZNF808, ZNF81, ZNF813, ZNF814, ZNF816, ZNF818P, ZNF821, ZNF823, ZNF826P, ZNF827, ZNF829, ZNF83, ZNF830, ZNF833P, ZNF835, ZNF836, ZNF837, ZNF84, ZNF840P, ZNF841, ZNF844, ZNF845, ZNF846, ZNF85, ZNF850, ZNF852, ZNF853, ZNF860, ZNF862, ZNF865, ZNF875, ZNF876P
ZNF878, ZNF879, ZNF880, ZNF883, ZNF888, ZNF891, ZNF892, ZNF90, ZNF91, ZNF92, ZNF93, ZNF98, ZNF99, ZNFX1, ZNG1A, ZNG1B, ZNG1C, ZNG1E, ZNG1F, ZNHIT1, ZNHIT3, ZNHIT6, ZNRD2, ZNRF1, ZNRF2, ZNRF4, ZP2, ZPBP, ZPBP2, ZPLD1, ZPR1, ZRANB1, ZRANB2, ZRANB3, ZRSR2, ZRSR2P1, ZSCAN1, ZSCAN10, ZSCAN12, ZSCAN16, ZSCAN18, ZSCAN2, ZSCAN20, ZSCAN21, ZSCAN22, ZSCAN23, ZSCAN25, ZSCAN26, ZSCAN29, ZSCAN30
ZSCAN31, ZSCAN32, ZSCAN4, ZSCAN5A, ZSCAN5B, ZSCAN5C, ZSCAN5DP, ZSCAN9, ZSWIM1, ZSWIM7, ZSWIM8, ZUP1, ZW10, ZWILCH, ZWINT, ZXDA, ZXDB, ZXDC, ZYG11B, ZYX, ZZZ3

Category: intracellular (part 5 of 5)